Text mining of the figure suggests these Homo sapiens genes: SYK, GSK3B, BACE1

Caption: Schematic representation of the signaling pathways affected by Syk that drive Aβ production, neuroinflammation, and Tau hyperphosphorylation. Our data show that Syk regulates NFκB activity, which besides its well known role in neuroinflammatory processes also regulates BACE-1 expression, the rate-limiting enzyme responsible for Aβ production. Aβ has been shown to stimulate Syk activity resulting in microglial activation and neurotoxicity (). In addition, Syk phosphorylates Tau directly at the residue Tyr-18 (), which is considered to be an early event in the pathophysiology of AD. Our data illustrate that Syk also plays an important role in the regulation of GSK3β, one of the main kinases involved in pathological Tau phosphorylation. When Syk is inhibited, this induces an activation of PKA that phosphorylates the inhibitory Ser-9 of GSK3β resulting in GSK3β inactivation and a reduction of Tau hyperphosphorylation at multiple GSK3β-dependent epitopes. Activated PKA also phosphorylates CREB, which is expected to be neuroprotective and to improve cognition. In addition, Syk inhibition prevents NFκB pathway activation lowering neuroinflammation and BACE-1 expression, resulting in a reduction of Aβ accumulation. Neuroinflammatory events with the ensuing gliosis, Tau hyperphosphorylation, and Aβ accumulation seem therefore intertwined and have the potential for feed-forward effects that can create a self-propagating pathological cascade in AD, which can be interrupted by inhibiting Syk activity.
Paper: The Spleen Tyrosine Kinase (Syk) Regulates Alzheimer Amyloid-β Production and Tau Hyperphosphorylation. Daniel Paris, et al. J Biol Chem. 2014 Dec 5;289(49):33927-33944. PMC4256331, F11
Pathway figure: The signaling pathways affected by Syk that drive AB production, neuroinflammation, and Tau hyperphosphorylation
